Organism: Vibrio vulnificus (strain YJ016)

Sub-pathway: protoheme from protoporphyrin-IX
Step 1 of 1: Ferrochelatase, gene hemH (VV1003), UniProt Q7MMR4, EC 4.98.1.1
  heme b + 2 H(+) = protoporphyrin IX + Fe(2+) [RHEA:22584]
  Location: Cytoplasm
  Evidence for the pathway: by sequence model

Pathway: protoheme biosynthesis (porphyrin-containing compound metabolism) in Vibrio vulnificus (strain YJ016).
